1-methylanthracene
Rattus norvegicus, Comparative Toxicogenomics Database, MeSH C051246

1-methylanthracene results in increased activity of protein:
- Ahr (PMID 17941746)

1-methylanthracene results in increased phosphorylation of protein:
- Tp53 (PMID 17941746)

Interactions in context:
- [1-methylanthracene results in increased activity of AHR protein] which results in increased expression of CYP1A1 mRNA (PMID 17941746)

Effects on cell and tissue processes:
- 1-methylanthracene results in decreased gap junction channel activity, in Liver, Epithelial Cells, Cell Line (PMID 26023933)
- Resveratrol inhibits the reaction [1-methylanthracene results in decreased gap junction channel activity], in Liver, Epithelial Cells, Cell Line (PMID 26023933)
- tricyclodecane-9-yl-xanthogenate inhibits the reaction [1-methylanthracene results in decreased gap junction channel activity], in Liver, Epithelial Cells, Cell Line (PMID 26023933)
